sodium arsenite (part 39 of 66)
Homo sapiens, Comparative Toxicogenomics Database, MeSH C017947

- [sodium arsenite results in increased abundance of Arsenic] which results in increased expression of RAD52 mRNA (PMID 39836092)
- [sodium arsenite results in increased abundance of Arsenic] which results in decreased expression of RAD54L mRNA (PMID 39836092)
- Lapatinib inhibits the reaction [sodium arsenite results in increased phosphorylation of RAF1 protein] (PMID 32890875)
- [sodium arsenite co-treated with monomethylarsonic acid co-treated with Cacodylic Acid] affects the expression of RAF1 mRNA (PMID 23192986)
- [[sodium arsenite results in increased abundance of Arsenic] co-treated with [manganese chloride results in increased abundance of Manganese]] results in decreased expression of RAI14 mRNA (PMID 39836092)
- [sodium arsenite results in increased abundance of Arsenic] which results in decreased expression of RALGAPA2 mRNA (PMID 39836092)
- [sodium arsenite results in increased abundance of Arsenic] which results in decreased expression of RALGDS mRNA (PMID 39836092)
- [[sodium arsenite results in increased abundance of Arsenic] co-treated with [manganese chloride results in increased abundance of Manganese]] results in decreased expression of RALGPS1 mRNA (PMID 39836092)
- [sodium arsenite co-treated with Tretinoin] results in decreased expression of RALY protein (PMID 39571964)
- [[sodium arsenite results in increased abundance of Arsenic] co-treated with [manganese chloride results in increased abundance of Manganese]] results in increased expression of RAMAC mRNA (PMID 39836092)
- [sodium arsenite results in increased abundance of Arsenic] which results in increased expression of RAMAC mRNA (PMID 39836092)
- [sodium arsenite co-treated with Tretinoin] results in decreased expression of RAN protein (PMID 39571964)
- [sodium arsenite results in increased abundance of Arsenic] which results in increased expression of RANBP2 mRNA (PMID 39836092)
- [[sodium arsenite results in increased abundance of Arsenic] co-treated with [manganese chloride results in increased abundance of Manganese]] results in decreased expression of RANBP9 mRNA (PMID 39836092)
- [sodium arsenite results in increased abundance of Arsenic] which results in decreased expression of RANBP9 mRNA (PMID 39836092)
- [sodium arsenite results in increased abundance of Arsenic] which results in decreased expression of RAP1B mRNA (PMID 39836092)
- [[sodium arsenite results in increased abundance of Arsenic] co-treated with [manganese chloride results in increased abundance of Manganese]] results in increased expression of RAP1GAP2 mRNA (PMID 39836092)
- [sodium arsenite results in increased abundance of Arsenic] which results in increased expression of RAP2A mRNA (PMID 39836092)
- [sodium arsenite results in increased abundance of Arsenic] which results in increased expression of RAPGEF1 mRNA (PMID 39836092)
- [[sodium arsenite results in increased abundance of Arsenic] co-treated with [manganese chloride results in increased abundance of Manganese]] results in decreased expression of RAPGEF2 mRNA (PMID 39836092)
- [sodium arsenite results in increased abundance of Arsenic] which results in decreased expression of RAPGEF2 mRNA (PMID 39836092)
- [[sodium arsenite results in increased abundance of Arsenic] co-treated with [manganese chloride results in increased abundance of Manganese]] results in decreased expression of RAPGEFL1 mRNA (PMID 39836092)
- [sodium arsenite results in increased abundance of arsenite] which results in decreased expression of RAPGEFL1 mRNA (PMID 38630284)
- [sodium arsenite results in increased abundance of Arsenic] which results in decreased expression of RAPH1 mRNA (PMID 39836092)
- [sodium arsenite results in increased abundance of Arsenic] which results in decreased expression of RARG mRNA (PMID 39836092)
- [[sodium arsenite results in increased abundance of Arsenic] co-treated with [manganese chloride results in increased abundance of Manganese]] results in increased expression of RARS1 mRNA (PMID 39836092)
- [sodium arsenite results in increased abundance of Arsenic] which results in increased expression of RASAL3 mRNA (PMID 39836092)
- [[sodium arsenite results in increased abundance of Arsenic] co-treated with [manganese chloride results in increased abundance of Manganese]] results in decreased expression of RASGRF1 mRNA (PMID 39836092)
- [sodium arsenite results in increased abundance of Arsenic] which results in decreased expression of RASGRF1 mRNA (PMID 39836092)
- [[sodium arsenite results in increased abundance of Arsenic] co-treated with [manganese chloride results in increased abundance of Manganese]] results in increased expression of RASSF5 mRNA (PMID 39836092)
- [[sodium arsenite results in increased abundance of Arsenic] co-treated with [manganese chloride results in increased abundance of Manganese]] results in decreased expression of RASSF8 mRNA (PMID 39836092)
- [[sodium arsenite results in increased abundance of Arsenic] co-treated with [manganese chloride results in increased abundance of Manganese]] results in decreased expression of RAVER2 mRNA (PMID 39836092)
- [sodium arsenite results in increased abundance of Arsenic] which results in decreased expression of RAVER2 mRNA (PMID 39836092)
- Lapatinib inhibits the reaction [sodium arsenite results in decreased phosphorylation of RB1 protein] (PMID 32890875)
- sodium arsenite inhibits the reaction [Estradiol results in increased phosphorylation of RB1 protein] (PMID 28880708)
- [sodium arsenite results in increased abundance of Arsenic] which results in decreased expression of RB1 mRNA (PMID 39836092)
- [sodium arsenite results in increased abundance of Arsenic] which results in increased expression of RB1CC1 mRNA (PMID 39836092)
- [sodium arsenite results in increased abundance of Arsenic] which results in decreased expression of RBBP7 mRNA (PMID 39836092)
- [[sodium arsenite results in increased abundance of Arsenic] co-treated with [manganese chloride results in increased abundance of Manganese]] results in increased expression of RBBP9 mRNA (PMID 39836092)
- [[sodium arsenite results in increased abundance of Arsenic] co-treated with [manganese chloride results in increased abundance of Manganese]] results in decreased expression of RBFOX2 mRNA (PMID 39836092)
- [sodium arsenite results in increased abundance of Arsenic] which results in decreased expression of RBFOX2 mRNA (PMID 39836092)
- [[sodium arsenite results in increased abundance of Arsenic] co-treated with [manganese chloride results in increased abundance of Manganese]] results in decreased expression of RBL2 mRNA (PMID 39836092)
- [sodium arsenite results in increased abundance of Arsenic] which results in decreased expression of RBL2 mRNA (PMID 39836092)
- [sodium arsenite results in increased abundance of Arsenic] which results in increased expression of RBM10 mRNA (PMID 39836092)
- [[sodium arsenite results in increased abundance of Arsenic] co-treated with [manganese chloride results in increased abundance of Manganese]] results in decreased expression of RBM12B mRNA (PMID 39836092)
- [[sodium arsenite results in increased abundance of Arsenic] co-treated with [manganese chloride results in increased abundance of Manganese]] results in increased expression of RBM18 mRNA (PMID 39836092)
- [sodium arsenite results in increased abundance of Arsenic] which results in increased expression of RBM18 mRNA (PMID 39836092)
- [[sodium arsenite results in increased abundance of Arsenic] co-treated with [manganese chloride results in increased abundance of Manganese]] results in increased expression of RBM24 mRNA (PMID 39836092)
- [sodium arsenite results in increased abundance of Arsenic] which results in increased expression of RBM24 mRNA (PMID 39836092)
- [sodium arsenite results in increased abundance of Arsenic] which results in increased expression of RBM25 protein (PMID 35072517)
- sodium arsenite promotes the reaction [RBM26 protein binds to Ribonucleotides] (PMID 30528433)
- [sodium arsenite results in increased abundance of Arsenic] which results in increased expression of RBM26 mRNA (PMID 39836092)
- [sodium arsenite results in increased abundance of Arsenic] which results in increased expression of RBM33 mRNA (PMID 39836092)
- [sodium arsenite results in increased abundance of Arsenic] which results in increased expression of RBM34 mRNA (PMID 39836092)
- SB 203580 inhibits the reaction [sodium arsenite affects the localization of RBM4 protein] (PMID 17284590)
- [sodium arsenite results in increased abundance of Arsenic] which results in increased expression of RBM48 mRNA (PMID 39836092)
- [sodium arsenite results in increased abundance of Arsenic] which results in decreased expression of RBMS2 mRNA (PMID 39836092)
- [sodium arsenite results in increased abundance of Arsenic] which results in increased expression of RBMS3 mRNA (PMID 39836092)
- [[sodium arsenite results in increased abundance of Arsenic] co-treated with [manganese chloride results in increased abundance of Manganese]] results in increased expression of RBP4 mRNA (PMID 39836092)
- [sodium arsenite results in increased abundance of Arsenic] which results in increased expression of RBP4 mRNA (PMID 39836092)
- [[sodium arsenite results in increased abundance of Arsenic] co-treated with [manganese chloride results in increased abundance of Manganese]] results in decreased expression of RBPMS mRNA (PMID 39836092)
- [sodium arsenite results in increased abundance of Arsenic] which results in decreased expression of RBPMS mRNA (PMID 39836092)
- [sodium arsenite results in increased abundance of Arsenic] which results in increased expression of RBPMS2 mRNA (PMID 39836092)
- [sodium arsenite results in increased abundance of Arsenic] which results in increased expression of RCAN1 mRNA (PMID 39836092)
- [[sodium arsenite results in increased abundance of Arsenic] co-treated with [manganese chloride results in increased abundance of Manganese]] results in decreased expression of RCAN3 mRNA (PMID 39836092)
- [sodium arsenite results in increased abundance of Arsenic] which results in decreased expression of RCAN3 mRNA (PMID 39836092)
- [sodium arsenite co-treated with Tretinoin] results in decreased expression of RCC1L protein (PMID 39571964)
- [sodium arsenite results in increased abundance of Arsenic] which results in decreased expression of RCC1L mRNA (PMID 39836092)
- [[sodium arsenite results in increased abundance of Arsenic] co-treated with [manganese chloride results in increased abundance of Manganese]] results in decreased expression of RCC2 mRNA (PMID 39836092)
- [[sodium arsenite results in increased abundance of Arsenic] co-treated with [manganese chloride results in increased abundance of Manganese]] results in increased expression of RCL1 mRNA (PMID 39836092)
- [sodium arsenite co-treated with Tretinoin] results in decreased expression of RCOR1 protein (PMID 39571964)
- [sodium arsenite results in increased abundance of Arsenic] which results in increased expression of RCOR3 mRNA (PMID 39836092)
- Decitabine inhibits the reaction [sodium arsenite results in decreased expression of RECK mRNA] (PMID 21167264)
- Decitabine inhibits the reaction [sodium arsenite results in decreased expression of RECK protein] (PMID 21167264)
- U 0126 inhibits the reaction [sodium arsenite results in decreased expression of RECK mRNA] (PMID 21167264)
- U 0126 inhibits the reaction [sodium arsenite results in decreased expression of RECK protein] (PMID 21167264)
- [[sodium arsenite results in increased abundance of Arsenic] co-treated with [manganese chloride results in increased abundance of Manganese]] results in decreased expression of REEP1 mRNA (PMID 39836092)
- [sodium arsenite results in increased abundance of Arsenic] which results in decreased expression of REEP1 mRNA (PMID 39836092)
- [[sodium arsenite results in increased abundance of Arsenic] co-treated with [manganese chloride results in increased abundance of Manganese]] results in decreased expression of REEP2 mRNA (PMID 39836092)
- [sodium arsenite results in increased abundance of Arsenic] which results in decreased expression of REEP2 mRNA (PMID 39836092)
- [sodium arsenite results in increased abundance of Arsenic] which results in increased expression of REEP6 mRNA (PMID 39836092)
- 3-(4-methylphenylsulfonyl)-2-propenenitrile inhibits the reaction [sodium arsenite results in increased phosphorylation of and affects the localization of RELA protein] (PMID 35298964)
- 3-(4-methylphenylsulfonyl)-2-propenenitrile inhibits the reaction [sodium arsenite results in increased phosphorylation of RELA protein] (PMID 29240254)
- 3-(4-methylphenylsulfonyl)-2-propenenitrile promotes the reaction [sodium arsenite affects the localization of RELA protein] (PMID 22706169)
- 4(2'-aminoethyl)amino-1,8-dimethylimidazo(1,2-a)quinoxaline inhibits the reaction [sodium arsenite results in increased expression of RELA protein modified form] (PMID 23219847)
- Acetylcysteine inhibits the reaction [sodium arsenite results in increased expression of RELA protein modified form] (PMID 24961358)
- [Decitabine co-treated with sodium arsenite] results in decreased expression of RELA protein (PMID 30191986)
- Ethanol promotes the reaction [sodium arsenite affects the localization of RELA protein] (PMID 26220687)
- ferulic acid inhibits the reaction [[sodium arsenite results in increased abundance of Arsenic] which results in increased phosphorylation of RELA protein] (PMID 38881217)
- pyrazolanthrone affects the reaction [sodium arsenite affects the expression of RELA protein] (PMID 29528074)
- pyrazolanthrone inhibits the reaction [sodium arsenite affects the localization of RELA protein] (PMID 22706169)
- RELA protein affects the reaction [sodium arsenite results in increased expression of SOX2 protein] (PMID 29240254)
- RELA protein results in decreased susceptibility to sodium arsenite (PMID 12676792)
- SB 203580 affects the reaction [sodium arsenite affects the expression of RELA protein] (PMID 29528074)
- SOCS1 protein inhibits the reaction [sodium arsenite results in increased expression of RELA protein] (PMID 38689138)
- [sodium arsenite co-treated with monomethylarsonic acid co-treated with Cacodylic Acid] affects the expression of RELA mRNA (PMID 23192986)
- sodium arsenite promotes the reaction [Ethanol affects the localization of RELA protein] (PMID 26220687)
- [sodium arsenite results in increased abundance of Arsenic] which results in increased expression of RELA mRNA (PMID 39836092)
- [sodium arsenite results in increased abundance of Arsenic] which results in increased expression of RELA protein (PMID 38056122)
- [sodium arsenite results in increased abundance of Arsenic] which results in increased phosphorylation of RELA protein (PMID 38881217)
- [sodium arsenite results in increased abundance of arsenite] which affects the localization of RELA protein (PMID 22564430)
- [sodium arsenite results in increased activity of RELA protein] which results in increased expression of SNAI1 (PMID 23069812)
- sodium arsenite results in increased expression of and results in increased localization of RELA protein (PMID 38689138)
- sodium arsenite results in increased expression of and results in increased phosphorylation of RELA protein (PMID 35298964)
- sodium arsenite results in increased phosphorylation of and affects the localization of RELA protein (PMID 29240254)
- tetramethylpyrazine inhibits the reaction [sodium arsenite results in increased expression of RELA protein modified form] (PMID 24961358)
- U 0126 affects the reaction [sodium arsenite affects the expression of RELA protein] (PMID 29528074)
- U 0126 inhibits the reaction [sodium arsenite results in increased activity of RELA protein] (PMID 22706169)
- U 0126 promotes the reaction [sodium arsenite affects the localization of RELA protein] (PMID 22706169)
- [sodium arsenite results in increased abundance of Arsenic] which results in increased expression of RELT mRNA (PMID 39836092)
- [sodium arsenite co-treated with Tretinoin] results in increased expression of REPS1 protein (PMID 39571964)
- [sodium arsenite results in increased abundance of Arsenic] which results in increased expression of REST mRNA (PMID 39836092)
- [sodium arsenite co-treated with Cadmium Chloride co-treated with chromic oxide co-treated with chromous chloride co-treated with lead acetate] results in decreased expression of RET mRNA (PMID 12634122)
- [sodium arsenite results in increased abundance of Arsenic] which results in decreased expression of RETSAT mRNA (PMID 39836092)
- [sodium arsenite results in increased abundance of Arsenic] which results in decreased expression of REV1 mRNA (PMID 39836092)
- [[sodium arsenite results in increased abundance of Arsenic] co-treated with [manganese chloride results in increased abundance of Manganese]] results in decreased expression of REV3L mRNA (PMID 39836092)
- [sodium arsenite results in increased abundance of Arsenic] which results in decreased expression of REV3L mRNA (PMID 39836092)
- [[sodium arsenite results in increased abundance of Arsenic] co-treated with [manganese chloride results in increased abundance of Manganese]] results in increased expression of REXO4 mRNA (PMID 39836092)
- [sodium arsenite results in increased abundance of Arsenic] which results in increased expression of REXO4 mRNA (PMID 39836092)
- [sodium arsenite results in increased abundance of Arsenic] which results in decreased expression of RFC1 mRNA (PMID 39836092)
- [sodium arsenite results in increased abundance of Arsenic] which results in decreased expression of RFC2 mRNA (PMID 39836092)
- [[sodium arsenite results in increased abundance of Arsenic] co-treated with [manganese chloride results in increased abundance of Manganese]] results in increased expression of RFC3 mRNA (PMID 39836092)
- [sodium arsenite results in increased abundance of Arsenic] which results in decreased expression of RFC4 mRNA (PMID 39836092)
- [[sodium arsenite results in increased abundance of Arsenic] co-treated with [manganese chloride results in increased abundance of Manganese]] results in increased expression of RFFL mRNA (PMID 39836092)
- [sodium arsenite results in increased abundance of Arsenic] which results in increased expression of RFFL mRNA (PMID 39836092)
- [[sodium arsenite results in increased abundance of Arsenic] co-treated with [manganese chloride results in increased abundance of Manganese]] results in decreased expression of RFNG mRNA (PMID 39836092)
- [sodium arsenite results in increased abundance of Arsenic] which results in decreased expression of RFNG mRNA (PMID 39836092)
- [sodium arsenite results in increased abundance of Arsenic] which results in increased expression of RFTN1 mRNA (PMID 39836092)
- [sodium arsenite results in increased abundance of Arsenic] which results in increased expression of RFX5 mRNA (PMID 39836092)
- [[sodium arsenite results in increased abundance of Arsenic] co-treated with [manganese chloride results in increased abundance of Manganese]] results in decreased expression of RFX7 mRNA (PMID 39836092)
- [[sodium arsenite results in increased abundance of Arsenic] co-treated with [manganese chloride results in increased abundance of Manganese]] results in decreased expression of RFXAP mRNA (PMID 39836092)
- [sodium arsenite results in increased abundance of arsenite] which results in decreased expression of RFXAP mRNA (PMID 38630284)
- [[sodium arsenite results in increased abundance of Arsenic] co-treated with [manganese chloride results in increased abundance of Manganese]] results in decreased expression of RGL1 mRNA (PMID 39836092)
- [sodium arsenite results in increased abundance of Arsenic] which results in decreased expression of RGL1 mRNA (PMID 39836092)
- [sodium arsenite results in increased abundance of Arsenic] which results in decreased expression of RGL2 mRNA (PMID 39836092)
- [[sodium arsenite results in increased abundance of Arsenic] co-treated with [manganese chloride results in increased abundance of Manganese]] results in increased expression of RGMB mRNA (PMID 39836092)
- [sodium arsenite results in increased abundance of Arsenic] which results in increased expression of RGMB mRNA (PMID 39836092)
- [[sodium arsenite results in increased abundance of Arsenic] co-treated with [manganese chloride results in increased abundance of Manganese]] results in increased expression of RGPD3 mRNA (PMID 39836092)
- [sodium arsenite results in increased abundance of Arsenic] which results in increased expression of RGPD3 mRNA (PMID 39836092)
- [[sodium arsenite results in increased abundance of Arsenic] co-treated with [manganese chloride results in increased abundance of Manganese]] results in decreased expression of RGS12 mRNA (PMID 39836092)
- [sodium arsenite results in increased abundance of Arsenic] which results in decreased expression of RGS12 mRNA (PMID 39836092)
- [sodium arsenite results in increased abundance of Arsenic] which results in decreased expression of RHEBL1 mRNA (PMID 39836092)
- [sodium arsenite results in increased abundance of Arsenic] which results in decreased expression of RHNO1 mRNA (PMID 39836092)
- benzyloxycarbonylleucyl-leucyl-leucine aldehyde inhibits the reaction [sodium arsenite results in decreased expression of RHOB protein] (PMID 31140275)
- [sodium arsenite results in increased abundance of Arsenic] which results in decreased expression of RHOB mRNA (PMID 39836092)
- [sodium arsenite co-treated with Tretinoin] results in increased expression of RHOC protein (PMID 39571964)
- [sodium arsenite co-treated with Tretinoin] results in decreased expression of RHOG protein (PMID 39571964)
- [sodium arsenite results in increased abundance of Arsenic] which results in decreased expression of RHOT1 mRNA (PMID 39836092)
- [sodium arsenite co-treated with Tretinoin] results in decreased expression of RHOT2 protein (PMID 39571964)
- [[sodium arsenite results in increased abundance of Arsenic] co-treated with [manganese chloride results in increased abundance of Manganese]] results in decreased expression of RHOU mRNA (PMID 39836092)
- sodium arsenite results in decreased expression of and affects the splicing of RIBC2 mRNA (PMID 25879800)
- [[sodium arsenite results in increased abundance of Arsenic] co-treated with [manganese chloride results in increased abundance of Manganese]] results in decreased expression of RIC1 mRNA (PMID 39836092)
- [sodium arsenite results in increased abundance of Arsenic] which results in decreased expression of RIC1 mRNA (PMID 39836092)
- [[sodium arsenite results in increased abundance of Arsenic] co-treated with [manganese chloride results in increased abundance of Manganese]] results in decreased expression of RIC8B mRNA (PMID 39836092)
- [[sodium arsenite results in increased abundance of Arsenic] co-treated with [manganese chloride results in increased abundance of Manganese]] results in decreased expression of RIMKLB mRNA (PMID 39836092)
- [[sodium arsenite results in increased abundance of Arsenic] co-treated with [manganese chloride results in increased abundance of Manganese]] results in decreased expression of RIMS4 mRNA (PMID 39836092)
- [sodium arsenite results in increased abundance of Arsenic] which results in decreased expression of RIN1 mRNA (PMID 39836092)
- [[sodium arsenite results in increased abundance of Arsenic] co-treated with [manganese chloride results in increased abundance of Manganese]] results in decreased expression of RIN2 mRNA (PMID 39836092)
- [[sodium arsenite results in increased abundance of Arsenic] co-treated with [manganese chloride results in increased abundance of Manganese]] results in increased expression of RING1 mRNA (PMID 39836092)
- [sodium arsenite results in increased abundance of Arsenic] which results in increased expression of RING1 mRNA (PMID 39836092)
- [[sodium arsenite results in increased abundance of Arsenic] co-treated with [manganese chloride results in increased abundance of Manganese]] results in increased expression of RINT1 mRNA (PMID 39836092)
- [sodium arsenite results in increased abundance of Arsenic] which results in increased expression of RINT1 mRNA (PMID 39836092)
- [[sodium arsenite results in increased abundance of Arsenic] co-treated with [manganese chloride results in increased abundance of Manganese]] results in increased expression of RIOK1 mRNA (PMID 39836092)
- [sodium arsenite results in increased abundance of Arsenic] which results in increased expression of RIOK1 mRNA (PMID 39836092)
- [[sodium arsenite results in increased abundance of Arsenic] co-treated with [manganese chloride results in increased abundance of Manganese]] results in increased expression of RIOK2 mRNA (PMID 39836092)
- [sodium arsenite results in increased abundance of Arsenic] which results in increased expression of RIOK2 mRNA (PMID 39836092)
- [[sodium arsenite results in increased abundance of Arsenic] co-treated with [manganese chloride results in increased abundance of Manganese]] results in increased expression of RIOX2 mRNA (PMID 39836092)
- [sodium arsenite results in increased abundance of Arsenic] which results in increased expression of RLF mRNA (PMID 39836092)
- [[sodium arsenite results in increased abundance of Arsenic] co-treated with [manganese chloride results in increased abundance of Manganese]] results in increased expression of RLIG1 mRNA (PMID 39836092)
- [[sodium arsenite results in increased abundance of Arsenic] co-treated with [manganese chloride results in increased abundance of Manganese]] results in increased expression of RMDN3 mRNA (PMID 39836092)
- [[sodium arsenite results in increased abundance of Arsenic] co-treated with [manganese chloride results in increased abundance of Manganese]] results in decreased expression of RMND5B mRNA (PMID 39836092)
- [sodium arsenite results in increased abundance of Arsenic] which results in decreased expression of RMND5B mRNA (PMID 39836092)
- [sodium arsenite results in increased abundance of Arsenic] which results in increased expression of RMP24 mRNA (PMID 39836092)
- [[sodium arsenite results in increased abundance of Arsenic] co-treated with [manganese chloride results in increased abundance of Manganese]] results in decreased expression of RNASEH2A mRNA (PMID 39836092)
- [sodium arsenite results in increased abundance of Arsenic] which results in decreased expression of RNASEH2A mRNA (PMID 39836092)
- [sodium arsenite results in increased abundance of Arsenic] which results in increased expression of RNF10 mRNA (PMID 39836092)
- [sodium arsenite results in increased abundance of Arsenic] which results in decreased expression of RNF103 mRNA (PMID 39836092)
- sodium arsenite results in decreased expression of and affects the splicing of RNF122 mRNA (PMID 25879800)
- [sodium arsenite co-treated with lead acetate] results in decreased expression of RNF13 protein (PMID 38072110)
- [sodium arsenite co-treated with lead acetate] results in decreased expression of RNF138 protein (PMID 38072110)
- [[sodium arsenite results in increased abundance of Arsenic] co-treated with [manganese chloride results in increased abundance of Manganese]] results in decreased expression of RNF141 mRNA (PMID 39836092)
- [[sodium arsenite results in increased abundance of Arsenic] co-treated with [manganese chloride results in increased abundance of Manganese]] results in decreased expression of RNF144B mRNA (PMID 39836092)
- [sodium arsenite results in increased abundance of Arsenic] which results in decreased expression of RNF144B mRNA (PMID 39836092)
- [[sodium arsenite results in increased abundance of Arsenic] co-treated with [manganese chloride results in increased abundance of Manganese]] results in decreased expression of RNF145 mRNA (PMID 39836092)
- [sodium arsenite results in increased abundance of Arsenic] which results in decreased expression of RNF145 mRNA (PMID 39836092)
- [[sodium arsenite results in increased abundance of Arsenic] co-treated with [manganese chloride results in increased abundance of Manganese]] results in decreased expression of RNF150 mRNA (PMID 39836092)
- [sodium arsenite results in increased abundance of Arsenic] which results in decreased expression of RNF150 mRNA (PMID 39836092)
- [[sodium arsenite results in increased abundance of Arsenic] co-treated with [manganese chloride results in increased abundance of Manganese]] results in decreased expression of RNF157 mRNA (PMID 39836092)
- [sodium arsenite results in increased abundance of Arsenic] which results in decreased expression of RNF157 mRNA (PMID 39836092)
- [[sodium arsenite results in increased abundance of Arsenic] co-treated with [manganese chloride results in increased abundance of Manganese]] results in decreased expression of RNF168 mRNA (PMID 39836092)
- [[sodium arsenite results in increased abundance of Arsenic] co-treated with [manganese chloride results in increased abundance of Manganese]] results in increased expression of RNF181 mRNA (PMID 39836092)
- [sodium arsenite results in increased abundance of Arsenic] which results in increased expression of RNF181 mRNA (PMID 39836092)
- [[sodium arsenite results in increased abundance of Arsenic] co-treated with [manganese chloride results in increased abundance of Manganese]] results in decreased expression of RNF182 mRNA (PMID 39836092)
- [sodium arsenite results in increased abundance of Arsenic] which results in decreased expression of RNF182 mRNA (PMID 39836092)
- [[sodium arsenite results in increased abundance of Arsenic] co-treated with [manganese chloride results in increased abundance of Manganese]] results in decreased expression of RNF19B mRNA (PMID 39836092)
- [sodium arsenite results in increased abundance of Arsenic] which results in decreased expression of RNF19B mRNA (PMID 39836092)
- [sodium arsenite co-treated with Tretinoin] results in decreased expression of RNF20 protein (PMID 39571964)
